Organism: Pseudomonas aeruginosa PAO1
Source: PAMDB

## Proteins
Acetylglutamate kinase (argB, PA5323); N-acetyl-gamma-glutamyl-phosphate reductase (argC, PA0662); Betaine aldehyde dehydrogenase (betB, PA5373)

## Metabolites
Adenosine diphosphate; Oxygen; Putrescine; Coenzyme A; Phosphate; NADH; Carbon dioxide; Oxoglutaric acid; Ornithine; Water; NADP; NADPH; Succinic acid; Hydrogen peroxide; N-Acetylornithine; Ammonium; N-Acetyl-L-glutamyl 5-phosphate; N-Acetyl-L-glutamate 5-semialdehyde; Acetic acid; Hydrogen Ion; Adenosine triphosphate; Gamma-Aminobutyric acid; NAD; 4-(Glutamylamino) butanoate; Gamma-glutamyl-L-putrescine; 4-Aminobutyraldehyde; N-Acetylglutamic acid; Acetyl-CoA; L-Glutamic acid; Succinic acid semialdehyde

Pathway: ornithine metabolism